A drug

Properties
  Formula: C45H55F2N6O8S2. Na
  Exact mass: 932.3389
  Mol weight: 933.07

Efficacy
  Antiviral, Protease inhibitor

Targets
  HCV NS3/4A protease

Pathways of the targets
  Viral genome structure (ko03230)
  Viral replication (ko03240)
  Hepatitis C (ko05160)

Class
  Antiviral
  DG03198  Anti-HCV agent
  DG02001  HCV NS3/4A protease inhibitor

Name of this drug: Deldeprevir sodium (USAN)
KEGG drug D10394
Also called: Neceprevir sodium

Classification
  Drug groups > Antiviral > DG03198  Anti-HCV agent > DG02001  HCV NS3/4A protease inhibitor > DG01816  Deldeprevir
  Antimicrobials > Antivirals > Polyprotein cleavage inhibitor > HCV NS3/4A inhibitor

Comment
  Treatment of hepatitis C
  Chemical structure group: DG01816

Cross-references
  CAS: 1298053-61-8
  PubChem: 172232487
